ruboxistaurin
organism not stated, Comparative Toxicogenomics Database, MeSH C099154

Ruboxistaurin results in decreased activity of protein:
- PRKCB (PMID 16026269)

Interactions in context:
- ruboxistaurin binds to and results in decreased activity of PRKCB protein (PMID 20444914)
